iECNA114_1301: Glyoxylate and dicarboxylate metabolism
Organism: Escherichia coli NA114
1 reaction and 1 gene.
The model file names no subsystems; reactions are grouped by the subsystem or pathway that their identifiers have in BiGG, VMH, KEGG or MetaCyc, so a group may be only a fragment of its pathway.

1. Glyoxylate oxidase
   Glyoxylate + H2O + Nicotinamide adenine dinucleotide -> 2 H+ + Nicotinamide adenine dinucleotide - reduced + Oxalate  (cytosol)
   Genes: aldB
   MetaNetX MNXR100304